Class I peroxisomal membrane protein import

Organism: Homo sapiens
Source: Reactome R-HSA-9603798; GO: protein import into peroxisome membrane (GO:0045046)

Most peroxisomal membrane proteins (PMPs) are inserted into the peroxisomal membrane by the receptor-chaperone PEX19 and the docking receptor PEX3 (Soukupova et al. 1999, Muntau et al. 2003, Fang et al. 2004, Fujiki et al. 2006, Matsuzono and Fujiki 2006, Matsuzono et al. 2006, Pinto et al. 2006, Sato et al. 2008, Sato et al. 2010, Schmidt et al. 2010, Hattula et al. 2014, reviewed in Fujiki et al. 2014, Mayerhofer 2016). PEX19 binds the PMP as it is translated in the cytosol. Recognition of the PMP by PEX 19 appears to depend on positively charged residues in the transmembrane domain of the PMP (Costello et al. 2017). The PEX19:PMP complex then interacts with PEX3 located in the peroxisomal membrane. Through a mechanism that is not yet clear, the PMP is inserted into the peroxisomal membrane and PEX19 dissociates from PEX3. A current model involves transfer of the PMP from PEX19 to a hydrophobic region of PEX3 followed by insertion of the PMP into the membrane (Chen et al. 2014, reviewed by Giannopoulou et al. 2016). The process does not appear to require hydrolysis of ATP or GTP (Pinto et al. 2006).
Unlike other PMPs, PEX3 is inserted into the peroxisomal membrane by binding PEX19 and then docking with PEX16 (Matsuzaki and Fujiki 2008). Both PEX3 and PEX16 can also be co-translationally inserted into the endoplasmic reticulum membrane (Kim et al. 2006, Yonekawa et al. 2011, Aranovich et al. 2014, Hua et al. 2015, Mayerhofer et al. 2016). This region of the ER membrane then buds to contribute to new peroxisomes. PEX3 is also observed to insert into the mitochondrial outer membrane (Sugiura et al. 2017). Regions of the ER membrane and mitochondrial outer membrane are then released to form pre-peroxisomal vesicles which fuse to form new peroxisomes (Sugiura et al. 2017). Peroxisomes therefore appear to arise from fission of existing peroxisomes and production of new peroxisomes from precursors derived from mitochondria and the ER (Sugiura et al. 2017, reviewed in Fujiki et al. 2014, Hua and Kim 2016).
PMID: 21102411, 25062251, 16280322, 25177298, 10430017, 25903784, 15007061, 25002403, 28146471, 18174172, 26392202, 17069900, 16895967, 21768384, 16717127, 28325759, 26434995, 26408931, 16980692, 19114594, 12924628, 26572236, 25517356, 20554521

Part of: Protein localization

Steps in order:

(1) PEX19 binds PEX3
PEX19 {S-farnesyl-L-cysteine at 296} + PEX3 -> PEX19:PEX3
Compartment: cytosol
In the cytosol, PEX19 binds to newly translated PEX3 (inferred from human PEX19 binding rat Pex3). PEX19 binds the C-terminal region of PEX3 and the membrane targeting signal of PEX3 is located in the N-terminal region (Soukupova et al. 1999, Fransen et al. 2001, Fransen et al. 2005).
Where:
  PEX19:PEX3 = complex of PEX19 {S-farnesyl-L-cysteine at 296}, PEX3
PMID: 15713480, 10430017, 11390669
Next: step 2

(2) PEX19:PEX3 binds PEX16
PEX19:PEX3 [cytosol] + PEX16 [peroxisomal membrane] -> PEX16:PEX19:PEX3 [peroxisomal membrane]
The cytosolic PEX19:PEX3 complex binds PEX16 located in the peroxisomal membrane (inferred from human PEX19, human PEX16, and rat Pex3). Thus PEX16 serves as a docking factor. PEX3 is believed to be inserted in the peroxisomal membrane by this pathway and by direct co-translational insertion in the membrane of the endoplasmic reticulum that then buds to generate peroxisomes.
Where:
  PEX16:PEX19:PEX3 = complex of PEX19:PEX3, PEX16
Next: step 3

(3) PEX16:PEX19:PEX3 dissociates
PEX16:PEX19:PEX3 [peroxisomal membrane] -> PEX19 {S-farnesyl-L-cysteine at 296} [cytosol] + PEX3 [peroxisomal membrane] + PEX16 [peroxisomal membrane]
The PEX16:PEX19:PEX3 complex dissociates, yielding cytosolic PEX19 and PEX3 and PEX16 inserted in the membrane (inferred from human PEX16, human PEX19, and rat PEX3).

(4) PEX19 binds class I peroxisomal membrane proteins
PEX19 {S-farnesyl-L-cysteine at 296} + Class I Peroxisomal Membrane Proteins -> PEX19:class I PMP
Compartment: cytosol
In the cytosol, PEX19 binds newly synthesized class I peroxisomal membrane proteins (Sacksteder et al. 2000, Fransen et al. 2001, Jones et al. 2004, reviewed in Fujiki et al. 2006). The C-terminal region and a conserved N-terminal helical segment of PEX19 bind to peroxisomal membrane proteins (Fransen et al. 2005, Schueller et al. 2010) and PEX19 acts both as a chaperone and as an import receptor (Jones et al. 2004). PEX19 is farnesylated (Götte et al. 1998, Sacksteder et al. 2000, Vastiau et al. 2006) and the farnesyl group is buried in a hydrophobic cavity which alters the conformation of PEX19 to yield two hydrophobic pockets involved in binding peroxisomal membrane proteins (Emmanouilidis et al. 2017). The number of positively charged amino acid residues in the transmembrane domain of the PMP appears to determine binding by PEX19 and, hence, targeting to the peroxisomal membrane protein (Costello et al. 2017).
Class I membrane proteins are inserted into the peroxisomal membrane after peroxisomal progenitors have budded from the endoplasmic reticulum (Jones et al. 2004). Human class I peroxisomal membrane proteins that are bound by PEX19 include PEX10 (Sacksteder et al. 2000), PEX11B (Fransen et al. 2005), PEX12 (Sacksteder et al. 2000, Fransen et al. 2001, Fransen et al. 2005), PEX13 (Sacksteder et al. 2000, Fransen et al. 2001, Fransen et al. 2005, Vastiau et al. 2006, Liu et al. 2016), PEX14 (Sacksteder et al. 2000, Fransen et al. 2005, Vastiau et al. 2006), PEX16 (Fransen et al. 2001, Fransen et al. 2005, Matsuzono and Fujiki 2006, Schueller et al. 2010, Yagita et al. 2013, Liu et al. 2016), ), PEX26 (Fransen et al. 2005, Matsuzono and Fujiki 2006), ABCD1 (ALDP, Mayerhofer et al. 2002, Halbach et al. 2005), ABCD2 (ALDRP, Mayerhofer et al. 2002), ABCD3 (PMP70, Sacksteder et al. 2000, Mayerhofer et al. 2002), PXMP2 (PMP22, Jones et al. 2001, Brosius et al. 2002), PXMP4 (PMP24, Pinto et al. 2006), SLC25A17 (PMP34, Sacksteder et al. 2000, Liu et al. 2016), ATAD1 (Liu et al. 2016), FIS1 (Delille and Schrader 2008), and GDAP1 (Huber et al. 2013).
Where:
  Class I Peroxisomal Membrane Proteins = any of ABCD1, ABCD2, ABCD3, ACBD5, ALDH3A2-2, ATAD1, FIS1, GDAP1, PEX12, PEX13, PEX14, PEX16, PEX26, PXMP2, PXMP4, SLC25A17, PEX11B, PEX2
  PEX19:class I PMP = complex of PEX19 {S-farnesyl-L-cysteine at 296}, Class I Peroxisomal Membrane Proteins
PMID: 23460677, 15781447, 14709540, 16280322, 10704444, 11453642, 26777132, 18782765, 16791427, 11883941, 12751901, 17069900, 28325759, 15713480, 16980692, 11390669, 23628762, 9418908, 20531392, 28281558, 11590176, 11402059
Next: step 5

(5) PEX19:class I PMP binds PEX3
PEX3 [peroxisomal membrane] + PEX19:class I PMP [cytosol] -> PEX3:PEX19:class I PMP [peroxisomal membrane]
Cytosolic PEX19 bound to a peroxisomal membrane protein binds PEX3 which is located in the peroxisomal membrane and serves as a docking receptor for PEX19 (Soukupova et al. 1999, Muntau et al. 2003, Fang et al. 2004, Matsuzono and Fujiki 2006, Matsuzono et al. 2006, Pinto et al. 2006, Sato et al. 2008, Sato et al. 2010, Schmidt et al. 2010, Hattula et al. 2014, reviewed in Fujiki et al. 2006). PEX19 bound to a cargo protein has much higher affinity for PEX3 than PEX19 alone does (Pinto et al. 2006). The insertion of the peroxisomal membrane protein into the membrane does not require ATP hydrolysis or GTP hydrolysis (Pinto et al. 2006). The N-terminal region of PEX19 binds a hydrophobic groove and acidic cluster on the surface of PEX3 (Schmidt et al. 2010, Schmidt et al. 2012) at the cytosolic apex of the PEX3 spheroid (Sato et al. 2010).
Where:
  PEX3:PEX19:class I PMP = complex of PEX3, PEX19:class I PMP
PMID: 21102411, 25062251, 16280322, 10430017, 26777132, 15007061, 18174172, 17069900, 16895967, 22624858, 16980692, 12924628, 20554521
Next: step 6

(6) PEX3:PEX19:class I PMP dissociates
PEX3:PEX19:class I PMP [peroxisomal membrane] -> PEX19 {S-farnesyl-L-cysteine at 296} [cytosol] + PEX3 [peroxisomal membrane] + Class I Peroxisomal Membrane Proteins [peroxisomal membrane]
The PEX19:PEX3:peroxisomal membrane protein complex dissociates, yielding cytosolic PEX19, membrane-bound PEX3, and the peroxisomal membrane protein inserted in the peroxisomal membrane (Fang et al. 2004, Matsuzono and Fujiki 2006, Schueller et al. 2010, Chen et al. 2014, reviewed in Fujiki et al. 2006). The mechanism of the reaction is not fully characterized. One current model posits the transfer of the peroxisomal membrane protein from a hydrophobic region of PEX19 to a hydrophobic region of PEX3 followed by intervention in the membrane layer to release the peroxisomal membrane protein into the membrane bilayer (Chen et al. 2014). An amphipathic helical segment in the N-terminal region of PEX19 may compete with the peroxisomal membrane protein for a binding site in the C-terminal region of PEX19 and thereby participate in the release of the peroxisomal membrane protein from PEX19 (Schueller et al. 2010).
PMID: 16280322, 20531392, 15007061, 25517356, 17069900

Members (20): ABCD1, ABCD2, ABCD3, ACBD5, ALDH3A2, ATAD1, FIS1, GDAP1, PEX11B, PEX12, PEX13, PEX14, PEX16, PEX19, PEX2, PEX26, PEX3, PXMP2, PXMP4, SLC25A17